Relations between molecules in a Homo sapiens pathway from PathBank.
Pathway Commons derived these pairs by rule from the database's reactions. Any PMIDs belong to those reactions, and may not test the pair.

ATP is used to produce adenosine 5'-monophosphate, diphosphate(4-).

Genes (0): 
Small molecules (3): ATP; adenosine 5'-monophosphate; diphosphate(4-)

Pathway: Chloramphenicol Action Pathway